# Cyclobis-1,6-alpha-nigerosyl
KEGG compound C21655
Also called: Cycloalternan

## Reactions
Cyclobis-1,6-alpha-nigerosyl + 2 H2O <=> 2 Isomaltose (R11788, EC 3.2.1.204)
Cyclobis-1,6-alpha-nigerosyl + H2O <=> alpha-Isomaltosyl-1,3-isomaltose (R11789, EC 3.2.1.204)
alpha-Isomaltosyl-(1->3)-alpha-isomaltosyl-(1->4)-maltotriose <=> Cyclobis-1,6-alpha-nigerosyl + Maltotriose (R12985, EC 2.4.1.387)
